Activation, 3-hydroxy-3-methylglutaryl-CoA reductase gene leads to Perturbation of cholesterol
Key event relationship 1375, AOP-Wiki
Upstream event: Activation, 3-hydroxy-3-methylglutaryl-CoA reductase gene
Downstream event: Perturbation of cholesterol

Part of:
- Perturbation of cholesterol and glutathione homeostasis leading to hepatotoxicity: Integrated multi-OMICS approach for building AOP (AOP 209)